SynGO synapse annotation of Rpl27a
Organism: Mus musculus
Type: Gene Ontology causal activity model
Rationale: 14/5/2018 Pim rule: NAS_CPLX_2 rationale: Polyribosomes are present in dendritic spines (PMID:12165474, electron microscopy). The ribosome is the central holoenzyme in the process of "translation (GO:0006412)". RL27A is a generally accepted constituent of the ribosome that together with other ribosomal subunits contributes to the intrinsic activity of the ribosomal complex.. No functions of RL27A are known independent from the ribosomal complex. Inference to term "translation (GO:0006412)" occurs_in "postsynapse (GO:0098794:)" is trivial. C_ref CC: PMID:12165474 (dendritic spine head) P_inf CC: SynGO ID #3163 P_inf CC additional: - Bayes et al.(2012), PMID:23071613, TableS1, prep:psd - Distler et al.(2014), PMID:25211037, Table S1, prep:synapse Complex membership: RL27A protein is a fixed member of the 60S ribosomal subunit complex. - Shown in crystal structure (PMID:28138070, see Fig.1, name: uL15) - GO annotations to "structural constituent of ribosome (GO:0003735)" (ISO and IEA). Experimental description: "In-depth protein profiling of the postsynaptic density from mouse hippocampus using data-independent acquisition proteomics."

Annotated activities:
1. activity of Rpl27a [author statement without traceable support: PMID 25211037]
   part of: translation at postsynapse [PMID 25211037]

Gene products: Rpl27a